Pathway: L-lysine biosynthesis via DAP pathway
Organism: Laribacter hongkongensis (strain HLHK9)

Class: Amino-acid biosynthesis

Sub-pathway: (S)-tetrahydrodipicolinate from L-aspartate
Step 3 of 4: 4-hydroxy-tetrahydrodipicolinate synthase, gene dapA (LHK_00697), UniProt C1DD55, EC 4.3.3.7
  L-aspartate 4-semialdehyde + pyruvate = (2S,4S)-4-hydroxy-2,3,4,5-tetrahydrodipicolinate + H2O + H(+) [RHEA:34171]
  Location: Cytoplasm
  Function: Catalyzes the condensation of (S)-aspartate-beta-semialdehyde [(S)-ASA] and pyruvate to 4-hydroxy-tetrahydrodipicolinate (HTPA).
  Evidence for the pathway: by sequence model
Step 4 of 4: 4-hydroxy-tetrahydrodipicolinate reductase, gene dapB (LHK_01429), UniProt C1D7H9, EC 1.17.1.8
  (S)-2,3,4,5-tetrahydrodipicolinate + NAD(+) + H2O = (2S,4S)-4-hydroxy-2,3,4,5-tetrahydrodipicolinate + NADH + H(+) [RHEA:35323]
  (S)-2,3,4,5-tetrahydrodipicolinate + NADP(+) + H2O = (2S,4S)-4-hydroxy-2,3,4,5-tetrahydrodipicolinate + NADPH + H(+) [RHEA:35331]
  Location: Cytoplasm
  Function: Catalyzes the conversion of 4-hydroxy-tetrahydrodipicolinate (HTPA) to tetrahydrodipicolinate.
  Evidence for the pathway: by sequence model

Sub-pathway: LL-2,6-diaminopimelate from (S)-tetrahydrodipicolinate (succinylase route)
Step 1 of 3: 2,3,4,5-tetrahydropyridine-2,6-dicarboxylate N-succinyltransferase, gene dapD (LHK_00679), UniProt C1DD37, EC 2.3.1.117
  (S)-2,3,4,5-tetrahydrodipicolinate + succinyl-CoA + H2O = (S)-2-succinylamino-6-oxoheptanedioate + CoA [RHEA:17325]
  Location: Cytoplasm
  Evidence for the pathway: by sequence model
Step 3 of 3: Succinyl-diaminopimelate desuccinylase, gene dapE (LHK_01933), UniProt C1D8X7, EC 3.5.1.18
  N-succinyl-(2S,6S)-2,6-diaminopimelate + H2O = (2S,6S)-2,6-diaminopimelate + succinate [RHEA:22608]
  Cofactors: Zn(2+), Co(2+)
  Evidence for the pathway: by sequence model

Sub-pathway: DL-2,6-diaminopimelate from LL-2,6-diaminopimelate
Step 1 of 1: Diaminopimelate epimerase, gene dapF (LHK_01856), UniProt C1D8Q0, EC 5.1.1.7
  (2S,6S)-2,6-diaminopimelate = meso-2,6-diaminopimelate [RHEA:15393]
  Location: Cytoplasm
  Function: Catalyzes the stereoinversion of LL-2,6-diaminopimelate (L,L-DAP) to meso-diaminopimelate (meso-DAP), a precursor of L-lysine and an essential component of the bacterial peptidoglycan.
  Evidence for the pathway: by sequence model
